An enzyme

Reaction:
  (hydroxymethyl)phosphonate + O2 = formate + phosphate

Reactions in KEGG:
  Hydroxymethylphosphonate + Oxygen <=> Formate + Orthophosphate (R12451)

Substrates:
  hydroxymethylphosphonate; O2

Products:
  formate; phosphate

Pathways:
  Phosphonate and phosphinate metabolism (map00440)

Name of this enzyme: (hydroxymethyl)phosphonate dioxygenase
EC 1.13.11.89
Class: Oxidoreductases > Acting on single donors with incorporation of molecular oxygen (oxygenases) > With incorporation of two atoms of oxygen
Systematic name: (hydroxymethyl)phosphonate:oxygen 1-oxidoreductase (formate-forming)
Also called: phnZ1 (gene name)

Comment:
  Requires iron(II). The enzyme, characterized from the marine bacterium Gimesia maris, participates in a methylphosphonate degradation pathway. It also has the activity of EC 1.13.11.78, (2-amino-1-hydroxyethyl)phosphonate dioxygenase (glycine-forming).

Orthologs:
  (hydroxymethyl)phosphonate/2-amino-1-hydroxyethylphosphonate dioxygenase (phnZ1, K05915)

History:
  EC 1.13.11.89 created 2019

References:
  Gama SR et al. An Oxidative Pathway for Microbial Utilization of Methylphosphonic Acid as a Phosphate Source. ACS Chem Biol 14:735-741 (2019) PMID:30810303
